Pathway: pyridoxine 5'-phosphate biosynthesis
Organism: Klebsiella pneumoniae subsp. pneumoniae (strain ATCC 700721 / MGH 78578)

Class: Cofactor biosynthesis

Sub-pathway: pyridoxine 5'-phosphate from D-erythrose 4-phosphate
Step 1 of 5: D-erythrose-4-phosphate dehydrogenase, gene epd (KPN78578_32920), UniProt A6TDT2, EC 1.2.1.72
  D-erythrose 4-phosphate + NAD(+) + H2O = 4-phospho-D-erythronate + NADH + 2 H(+) [RHEA:12056]
  Location: Cytoplasm
  Function: Catalyzes the NAD-dependent conversion of D-erythrose 4-phosphate to 4-phosphoerythronate.
  Evidence for the pathway: by sequence model
Step 3 of 5: Phosphoserine aminotransferase, gene serC (KPN78578_09100), UniProt A6T700, EC 2.6.1.52
  O-phospho-L-serine + 2-oxoglutarate = 3-phosphooxypyruvate + L-glutamate [RHEA:14329]
  4-(phosphooxy)-L-threonine + 2-oxoglutarate = (R)-3-hydroxy-2-oxo-4-phosphooxybutanoate + L-glutamate [RHEA:16573]
  Cofactors: pyridoxal 5'-phosphate
  Location: Cytoplasm
  Function: Catalyzes the reversible conversion of 3-phosphohydroxypyruvate to phosphoserine and of 3-hydroxy-2-oxo-4-phosphonooxybutanoate to phosphohydroxythreonine.
  Evidence for the pathway: by sequence model
